MNXR134946: 12-methyl-trans-tridec-2-enoyl-ACP:NAD+ oxidoreductase (A-specific)

Reaction: NADH + 12-methyl-trans-tridec-2-enoyl-ACP = 12-methyl-tridecanoyl-ACP + NAD(+)
Not balanced or not checked.
Compounds:
- NADH (MNXM10; chebi:57945), C21H27N7O14P2, charge -2, SMILES NC(=O)C1=CN([C@@H]2O[C@H](COP(=O)([O-])OP(=O)([O-])OC[C@H]3O[C@@H](N4C=NC5=C4N=CN=C5N)[C@H](O)[C@@H]3O)[C@@H](O)[C@H]2O)C=CC1
- 12-methyl-trans-tridec-2-enoyl-ACP (MNXM8016; seedM:cpd11564)
- 12-methyl-tridecanoyl-ACP (MNXM6637; seedM:cpd11565)
- NAD(+) (MNXM8; chebi:57540), C21H26N7O14P2, charge -1, SMILES NC(=O)C1=CC=C[N+]([C@@H]2O[C@H](COP(=O)([O-])OP(=O)([O-])OC[C@H]3O[C@@H](N4C=NC5=C4N=CN=C5N)[C@H](O)[C@@H]3O)[C@@H](O)[C@H]2O)=C1
EC numbers: 1.3.1.0

The same reaction in each source database:
- ModelSEED rxn05449 (12-methyl-trans-tridec-2-enoyl-ACP:NAD+ oxidoreductase (A-specific)): NADH + H+ + 12-methyl-trans-tridec-2-enoyl-ACP = NAD + 12-methyl-tridecanoyl-ACP
